Organism: Shigella flexneri serotype 5b (strain 8401)

Sub-pathway: S-adenosylmethioninamine from S-adenosyl-L-methionine
Step 1 of 1: S-adenosylmethionine decarboxylase proenzyme, gene speD (SFV_0111), UniProt Q0T880, EC 4.1.1.50
  S-adenosyl-L-methionine + H(+) = S-adenosyl 3-(methylsulfanyl)propylamine + CO2 [RHEA:15981]
  Cofactors: pyruvate
  Evidence for the pathway: by sequence model

Pathway: S-adenosylmethioninamine biosynthesis (amine and polyamine biosynthesis) in Shigella flexneri serotype 5b (strain 8401).
